Spirapril Action Pathway
Source: PathBank, through Pathway Commons. Organism: Homo sapiens.
Pathway Commons derived these pairs by rule from the database's reactions. Any PMIDs belong to those reactions, and may not test the pair.

Relations between its molecules:
REN catalyses a step that precedes the step catalysed by ACE.
Angiotensin I is consumed under control of ACE.
Angiotensin I is used to produce Ile(5)-angiotensin II.
LSM-13328 is used to produce spiraprilat.
ACE controls production of Ile(5)-angiotensin II.
REN controls production of Angiotensin I.

Genes (2): ACE, REN
Small molecules (4): Angiotensin I; Ile(5)-angiotensin II; LSM-13328; spiraprilat